Automatic matches of the figure's words to Homo sapiens gene names (unchecked): FAT1, FAT2, FAT3, GLA, FAT4

Caption: Pathway of de novo fatty acid synthesis in C. elegans. Enzyme names and activities are enclosed in ovals. ELO, elongase; C13iso, 11-methyldodecanoic acid; C15iso, 13-methyltetradecanoic acid; C17iso, 15-methylhexanoic acid; SA, stearic acid; OA, oleic acid; LA, linoleic acid; ALA, alpha linoleic acid; GLA, gamma linoleic acid; STA, stearidonic acid; DGLA, dihommo gamma linoleic acid; ETA, eicosatetraenoic acid; AA, arachidonic acid; EPA, eicosapentaenoic acid.
Paper: Lipid and Carbohydrate Metabolism in Caenorhabditis elegans. Jennifer L. Watts, et al. Genetics. 2017 Oct;207(2):413-446. PMC5629314, F2
Pathway figure: Pathway of de novo fatty acid synthesis in C
